Pathway figure: Workflow of this study, which consists of (1) identification of DEGs, (2) machine learning approach, (3) topological parameter-based classification, (4) common pathway analysis, (5) common drug analysis and (6) effectiveness verification
Paper: Drug repositioning for non-small cell lung cancer by using machine learning algorithms and topological graph theory. Chien-Hung Huang, et al. BMC Bioinformatics. 2016;17(Suppl 1):2. PMC4895785, F1
